An enzyme

Reaction
  4-(4-deoxy-alpha-D-galact-4-enuronosyl)-D-galacturonate = 2 5-dehydro-4-deoxy-D-glucuronate

Reactions in KEGG
  G10113 <=> 2 5-Dehydro-4-deoxy-D-glucuronate (R06249)
  Digalacturonate <=> 4-Deoxy-L-threo-hex-4-enopyranuronate + D-Galacturonate (R13198)
  4-(4-Deoxy-alpha-D-gluc-4-enuronosyl)-D-galacturonate <=> 2 5-Dehydro-4-deoxy-D-glucuronate (R04382)

Substrates
  4-(4-deoxy-alpha-D-galact-4-enuronosyl)-D-galacturonate

Products
  5-dehydro-4-deoxy-D-glucuronate

Pathways
  Pentose and glucuronate interconversions (map00040)
  Metabolic pathways (map01100)

Name of this enzyme: oligogalacturonide lyase
EC 4.2.2.6
Class: Lyases > Carbon-oxygen lyases > Acting on polysaccharides
Systematic name: oligogalacturonide lyase
Also called: oligogalacturonate lyase; unsaturated oligogalacturonate transeliminase; OGTE

Comment
  Also catalyses eliminative removal of unsaturated terminal residues from oligosaccharides of D-galacturonate.

Orthologs
  oligogalacturonide lyase (ogl, K01730)

History
  EC 4.2.2.6 created 1972, modified 2010

References
  Moran F et al. Oligogalacturonide trans-eliminase of Erwinia carotovora. Arch Biochem Biophys 125:734-41 (1968) PMID:5671040
